Pathway: glycerol degradation via glycerol kinase pathway
Organism: Pseudoalteromonas atlantica (strain T6c / ATCC BAA-1087)

Class: Polyol metabolism

Sub-pathway: sn-glycerol 3-phosphate from glycerol
Step 1 of 1: Glycerol kinase, gene glpK (Patl_3533), UniProt Q15Q03, EC 2.7.1.30
  glycerol + ATP = sn-glycerol 3-phosphate + ADP + H(+) [RHEA:21644]
  Regulation: Inhibited by fructose 1,6-bisphosphate (FBP).
  Evidence for the pathway: by sequence model
